Reaction: beta-D-fructose 6-phosphate (MNXM1107898) + ATP (MNXM3) = H(+) (MNXM1) + ADP (MNXM40333) + beta-D-fructose 2,6-bisphosphate (MNXM739220)
Mass and charge balanced.
Compounds:
- beta-D-fructose 6-phosphate (MNXM1107898; chebi:57634), C6H11O9P, charge -2, SMILES O=P([O-])([O-])OC[C@H]1O[C@](O)(CO)[C@@H](O)[C@@H]1O
- ATP (MNXM3; chebi:30616), C10H12N5O13P3, charge -4, SMILES NC1=NC=NC2=C1N=CN2[C@@H]1O[C@H](COP(=O)([O-])OP(=O)([O-])OP(=O)([O-])[O-])[C@@H](O)[C@H]1O
- H(+) (MNXM1; mnx:PROTON), H, charge 1, SMILES [H+]
- ADP (MNXM40333; chebi:456216), C10H12N5O10P2, charge -3, SMILES NC1=NC=NC2=C1N=CN2[C@@H]1O[C@H](COP(=O)([O-])OP(=O)([O-])[O-])[C@@H](O)[C@H]1O
- beta-D-fructose 2,6-bisphosphate (MNXM739220; chebi:58579), C6H10O12P2, charge -4, SMILES O=P([O-])([O-])OC[C@H]1O[C@@](CO)(OP(=O)([O-])[O-])[C@@H](O)[C@@H]1O

The same reaction in each source database:
- BiGG: ADP C10H12N5O10P2 + H+ + D Fructose 2 6 bisphosphate C6H10O12P2 = ATP C10H12N5O13P3 + D-Fructose 6-phosphate
- KEGG: ATP + beta-D-Fructose 6-phosphate <=> ADP + beta-D-Fructose 2,6-bisphosphate
- KEGG: ATP + D-Fructose 6-phosphate <=> ADP + beta-D-Fructose 2,6-bisphosphate
- MetaCyc: beta-D-fructofuranose 6-phosphate + ATP => H+ + beta-D-fructose 2,6-bisphosphate + ADP
- Rhea: beta-D-fructose 6-phosphate + ATP = beta-D-fructose 2,6-bisphosphate + ADP + H(+)
- SABIO-RK: beta-D-Fructose 6-phosphate + ATP = ADP + beta-D-Fructose 2,6-bisphosphate
- ModelSEED: ATP + D-fructose-6-phosphate = ADP + H+ + D-Fructose 2,6-bisphosphate
- ModelSEED: ATP + beta-D-Fructose 6-phosphate = ADP + H+ + D-Fructose 2,6-bisphosphate

Names: 6 phosphofructo 2 kinase; ATP:D-fructose-6-phosphate 2-phosphotransferase; 6-phosphofructo-2-kinase; 6-phosphofructo-2-kinase (phosphorylating); 6-phosphofructo-2-kinase 1; 6-phosphofructose 2-kinase; ATP:beta-D-fructose-6-phosphate 2-phosphotransferase; R02732; fructose 6-phosphate 2-kinase; phosphofructokinase 2; PFK26
EC numbers: 2.7.1.105 (6-phosphofructo-2-kinase)
Source identifiers: BiGG PFK26, KEGG R02732, KEGG R13202, MetaCyc 6-PHOSPHOFRUCTO-2-KINASE-RXN, Rhea 15653, SABIO-RK 6735, ModelSEED rxn01971, ModelSEED rxn30180, ModelSEED rxn39359
MetaNetX MNXR145944
